Ortholog: ubiquitin-conjugating enzyme E2 F
KEGG ortholog K10687
Symbol: UBE2F
EC: 2.3.2.34

[Pathways]
Ubiquitin mediated proteolysis (map04120)

[Functional classification]
KEGG Orthology (KO) > Brite Hierarchies > Protein families: genetic information processing > Ubiquitin system
Enzymes > 2. Transferases > 2.3  Acyltransferases > 2.3.2  Aminoacyltransferases > 2.3.2.34  E2 NEDD8-conjugating enzyme
Ubiquitin system > Ubiquitin-conjugating enzymes (E2) > Ubiquitin-conjugating enzymes

[Genes in model organisms]
Homo sapiens (human): UBE2F
Mus musculus (house mouse): Ube2f
Caenorhabditis elegans (nematode): ubc-12
Rattus norvegicus (rat): Ube2f
Danio rerio (zebrafish): ube2f

[References]
Huang DT et al. E2-RING expansion of the NEDD8 cascade confers specificity to cullin modification. Mol Cell 33:483-95 (2009) doi:10.1016/j.molcel.2009.01.011
